EC 3.2.1.91: cellulose 1,4-beta-cellobiosidase (non-reducing end) (BRENDA) (part 8 of 9)
Reaction: Hydrolysis of (1->4)-beta-D-glucosidic linkages in cellulose and cellotetraose, releasing cellobiose from the non-reducing ends of the chains

Purification:
- ammonium sulfate precipitation and anion exchange column chromatography; Trichoderma virens [Wahab 2019]
- ammonium sulfate precipitation and ion exchange chromatography; Thermotoga petrophila [Haq 2018]
- ammonium sulfate precipitation and Superdex 200HR gel filtration; Streptomyces coelicolor [Lee 2018]
- ammonium sulfate precipitation, Mono S column chromatography and Superdex S200 gel filtration; Xanthomonas oryzae pv. oryzae [Tayi 2018]
- avicellase II; Thermoclostridium stercorarium [Bronnenmeier 1991]
- cloned in Escherichia coli; Trichoderma reesei [Linder 1996]
- DEAE Sepharose column chromatography; Trichoderma reesei [Gundllapalli 2007]
- DEAE Sepharose column chromatography, Sephacryl S-300 gel filtration, and Mono Q column chromatography; Fomitopsis pinicola [Shin 2010]
- DEAE-Sepharose column chromatography, Mono Q column chromatography, and Sephacryl S-300 gel filtration; Talaromyces purpureogenus [Lee 2011]
- extracellular Cel5A, Cel6A, and Cel7A from culture medium; Trichoderma reesei [Kipper 2005]
- gene cloned in Escherichia coli; Cellulomonas fimi [Gilkes 1984]
- High Trap DEAE column chromatography; Teredinibacter turnerae [Ekborg 2007]
- His-Trap column chromatography; Humicola insolens, Trichoderma reesei [Wu 2013a]
- HisTrap column chromatography; Thermochaetoides thermophila [Han 2018b]
- HiTrap Q HP column chromatography; Trichoderma viride [Tatsumi 2006]
- homogeneity; Humicola insolens [Boisset 2000]
- native enzyme from commercial enzyme blend, Spezyme CP by ammonium sulfate fractionation, anion exchange chromatography, and p-aminophenyl-1-thio-beta-D-cellobioside-based affinity chromatography; Trichoderma reesei [Gao 2010]
- Ni-IDA resin column chromatography and Superdex 75pg gel filtration; Acetivibrio thermocellus [Jindou 2007]
- Ni-NTA agarose column chromatography and T7-tag antibody agarose column chromatography; Neocallimastix patriciarum [Wang 2013]
- Ni-NTA column chromatography; Humicola insolens, Trichoderma reesei, Thermochaetoides thermophila [Wu 2013b]
- Ni-NTA column chromatography, Source 15S column chromatography, and Superdex 75 gel filtration; Acetivibrio thermocellus [Brunecky 2012]
- Ni2+-NTA column chromatography and HiTrap Q HP anion-exchange column chromatography; Caldicellulosiruptor saccharolyticus [Park 2011]
- nickel-NTA resin column chromatography; Saccharophagus degradans [Taylor 2006]
- on NiNTA column; Coprinopsis cinerea [Kurakata 2009]
- polypeptide of recombinant Ex-4 from day-3 culture fluid purified by affinity binding toward insoluble phosphoric acid swollen cellulose, to apparent homogeneity; Irpex lacteus [Toda 2008]
- Q Sepharose column chromatography, MonoQ column chromatography, and Sephadex G-25 gel filtration; Thermochaetoides thermophila [Thompson 2012]
- Q-Sepharose Fast-Flow column chromatography and Mono Q column chromatography; Trichoderma reesei [Rosgaard 2007]
- recombinant enzyme 2.5fold from Yarrowia lipolytica by ultrafiltration and cation exchange chromatography, recombinant His-tagged enzyme 4.4fold from Pichia pastoris strain X-33 by metal affiity chromatography; Trichoderma reesei [Boonvitthya 2013]
- recombinant extracellular His6-tagged enzyme from Pichia pastoris strain X-33 culture by nickel affinity chromatography and ultrafiltration; Thermothielavioides terrestris [Woon 2016b]
- recombinant His-tagged enzyme domain constructs from Escherichia coli strain BL21(DE3) to near homogeneity by nickel affinity chromatography and gel filtration; Acetivibrio thermocellus [Kataeva 2005]
- recombinant His-tagged wild-type and mutant enzymes from Escherichia coli strain BL21(DE3) to near homogeneity by nickel affinity chromatography and gel filtration; Acetivibrio thermocellus [Kataeva 2004]
- recombinant wild-type Cel6B and mutant enzymes from Escherichia coli strain BL21(DE3) by hydrophobic interaction and anion exchange chromatography; Thermobifida fusca [Vuong 2009b]
- secreted recombinant Ex-1 from Aspergillus oryzae culture fluid by ammonium sulfate fractionation, cellulose adsorption chromatography, and gel filtration; Irpex lacteus [Toda 2005]
- Source 15Q column chromatography; Chrysosporium lucknowense [Gusakov 2007]
- Source 30Q column chromatography; Thermobifida fusca [Sandgren 2013]
- Superdex 200 gel filtration; Streptomyces coelicolor [Lee 2018]

Renaturation:
- in 20 mM PIPES buffer [pH 6.8], 2.5% Triton X-100, 2 mM dithiothreitol, 2.5 mM CaCl2; Saccharophagus degradans [Taylor 2006]
- refolding of recombinant enzyme, after solubilization and denaturation by 8 M urea from Escherichia coli inclusion bodies, by dialysis of enzyme in 10 mM DTT, PMSF, 2-mercaptoethanol, at 4°C against 1 l of 50 mM Tris, pH 8.0, containing 5 mM CaCl2, for 2 days with 3times of buffer change; Phanerodontia chrysosporium [Howard 2005b]

Application:
- ability to amplify a key fungal cellobiohydrolase I gene involved in plant litter decomposition has the potential to unlock the identity and dynamics of the cellulolytic fungal community in situ; Clitocybe nuda, Infundibulicybe gibba, Clitopilus prunulus, Chlorophyllum molybdites, Sarcoscypha occidentalis [Edwards 2008]
- analysis polymerization-based assay for determining the potency of cellulolytic enzyme formulations on pretreated biomass substrates by monitoring the autofluorescence of cellulose. The one-pot method is label-free, rapid, highly sensitive, and requires only a single pipetting step. Using model enzyme formulations derived from Trichoderma reesei, Trichoderma longibrachiatum, Talaromyces emersonii and recombinant bacterial minicellulosomes from Clostridium thermocellum, enzyme performance based on differences in thermostability, cellulose-binding domain targeting, and endo/exoglucanase synergy can be differentiated Trichoderma reesei; Trichoderma reesei [Malinowska 2015]
- biofuel production (cellulose hydrolysis is an important step in the production of bioethanol from cellulosic biomass. Two key cellulase enzymes, celB from Caldicellulosiruptor saccharolyticus and beta-glucosidase, are covalently immobilised on polystyrene treated with plasma immersion ion implantation (PIII) which creates radicals that form covalent bonds. The immobilized enzymes are used to produce glucose from carboxymethyl cellulose (CMC), a solubilised form of cellulose. The highest activity of the immobilised celB on PIII treated surfaces was achieved when their immobilisation is carried out at a pH in the range 5-6.5. The immobilized celB on the PIII treated surface had the same activation energy as free celB showing substrate accessibility is not affected by the presence of the surface. The Vmax and Km values of immobilized celB are comparable to those of equal free celB concentrations. The areal density of immobilized celB on the PIII treated surface is estimated to be 0.0003 mg/cm2. The polystyrene surface with immobilized celB at 45°C can be reused over four times (23 hours each) with approximately 30% total activity loss. High ratios of beta-glucosidase to celB enhance the activity of immobilized celB for hydrolysis of carboxymethyl cellulose); Caldicellulosiruptor saccharolyticus [Tran 2013]
- biotechnology (fusion of the C-terminus of Caulobacter crescentus surface (S)-layer protein RsaA with the beta-1,4-glycanase Cex from the cellulolytic bacterium Cellulomonas fimi yielding a robust, catalytically active product, biocatalyst system evaluation); Cellulomonas fimi [Duncan 2005]
- degradation (application of recombinant CBH II in hydrolysis of corn stover and rice straw pretreated with sodium hydroxide by improving the exo-exosynergism between CBH II and CBH I in Hypocrea jecorina. The yields 94.7% and 83.3% are achieved in the enzymatic hydrolysis of corn stover and rice straw pretreated by sodium hydroxide, respectively); Trichoderma reesei [Fang 2015]
- degradation (combined use of isoforms CBH A and Cbh C on degradation of cotton. Conversion after 72 h is about 19 % by weight, with an almost fourfold increase in enzymatic hydrolysis yield by intermittent product removal of cellobiose with membrane filtration. A synergistic effect, achieving about 27 % substrate conversion, is obtained by addition of endo-1,4-beta-D-glucanase); Aspergillus nidulans [Gavlighi 2013]
- degradation (construction of a consolidated bioprocessing-enabling yeast by constitutive expression of genes Cbh1 from Aspergillus aculeatus, Cbh1 and Cbh2 from Hypocrea jecorina. Additionally, Hypocrea jecorina Eg2, Aspergillus aculeatus Bgl1 are integrated into the Saccharomyces cerevisiae chromosome. The resultant strains expressing uni-, bi-, and trifunctional cellulases, respectively, exhibit corresponding cellulase activities and both the activities and glucose producing activity ascends. Evaluation in acid- and alkali-pretreated corncob containing media with 5 FPU exogenous cellulase/g biomass loading shows that compared with the control strains, the engineered strains efficiently ferment pretreated corncob to ethanol); Trichoderma reesei [Hong 2014]
- degradation (using enzymatic extract from Myceliophthora thermophila JCP 1-4 to saccharify sugarcane bagasse pretreated with microwaves and glycerol, glucose and xylose yields obtained are 15.6% and 35.13% (2.2 g/l and 1.95 g/l), respectively); Thermothelomyces thermophilus [de Cassia Pereira 2015]
- detergent (usage in paper-, detergent- and textile industry); Humicola insolens [Varrot 2003]
- industry (development of efficient degradation of cellulosic biomass using cellulolytic enzymes, e.g. Ex-4, of white rot fungi); Irpex lacteus [Toda 2008]
- paper production (usage in paper-, detergent- and textile industry); Humicola insolens [Varrot 2003]
- synthesis (SCHEMA structure-guided recombination of fungal class II cellobiohydrolases (CBH II cellulases) from Humicola insolens, Hypocrea jecorina and Chaetomium thermophiulum and mathematical modeling yields a collection of highly thermostable CBH II chimeras with more activity than Humicola insolens CBH II after incubation at 63 °C. The total of 15 validated thermostable CBH II enzymes have high sequence diversity, differing from their closest natural homologs at up to 63 amino acid positions. Selected purified thermostable chimeras hydrolyze phosphoric acid swollen cellulose at temperatures 7 to 15°C higher than the parent enzymes. These chimeras also hydrolyze as much or more cellulose than the parent CBH II enzymes in long-time cellulose hydrolysis assays and have pH/activity profiles as broad, or broader than, the parent enzymes. The best chimera with buildung blocks from all three organisms exhibits both relatively high specific activity and high thermostability); Humicola insolens [Heinzelman 2009b]
- synthesis (SCHEMA structure-guided recombination of fungal class II cellobiohydrolases (CBH II cellulases) from Humicola insolens, Hypocrea jecorina and Chaetomium thermophiulum and mathematical modeling yields a collection of highly thermostable CBH II chimeras. The total of 15 validated thermostable CBH II enzymes have high sequence diversity, differing from their closest natural homologs at up to 63 amino acid positions. Selected purified thermostable chimeras hydrolyze phosphoric acid swollen cellulose at temperatures 7 to 15°C higher than the parent enzymes. These chimeras also hydrolyze as much or more cellulose than the parent CBH II enzymes in long-time cellulose hydrolysis assays and have pH/activity profiles as broad, or broader than, the parent enzymes. The best chimera with buildung blocks from all three organisms exhibits both relatively high specific activity and high thermostability); Trichoderma reesei, Thermochaetoides thermophila [Heinzelman 2009b]
- synthesis (expression in Pichia pastoris after codon optimization and using the strong methanol-inducible promoter AOX1. 5.84 U CBH II per ml can be obtained at 96 h); Trichoderma reesei [Fang 2015]
- synthesis (heterologous expression in Bacillus subtilis combined with customized signal peptides for secretion from a random libraries with 173 different signal peptides originating from the Bacillus subtilis genome. The customized signal peptide might influence substrate specificity by affecting the local structure of the CelK-specific N-terminal region containing an immunoglobulin-like domain); Acetivibrio thermocellus [Lan Thanh Bien 2014]
- synthesis expression of enzyme in Escherichia coli and Thermotoga sp. after fusion to the signal peptides of TM1840 (amyA) or TM0070 (xynB). Expressed in Escherichia coli and Thermotoga sp. renders the hosts with increased endo- and exoglucanase activities. In Escherichia coli, the recombinant enzymes are mainly bound to the bacterial cells, whereas in Thermotoga sp., about half of the enzyme activities are observed in the culture supernatants. However, the cellulase activities are lost in Thermotoga sp. after three consecutive transfers; Caldicellulosiruptor saccharolyticus [Xu 2015]
- textile production (usage in paper-, detergent- and textile industry); Humicola insolens [Varrot 2003]

Names used:
- the enzyme belongs to the glycosylhydrolase family GH6A; Trichoderma reesei [Gao 2010]
- the enzyme belongs to the glycosylhydrolase family GH7A; Trichoderma reesei [Gao 2010]
- beta-1,4-glycanase; Cellulomonas fimi [Duncan 2005]
- CBH; Talaromyces purpureogenus, Fomitopsis pinicola, Thermobifida fusca, Trichoderma reesei, Trichoderma longibrachiatum [Lee 2011, Shin 2010, Sandgren 2013, Tegl 2016]
- Cbh C; Aspergillus nidulans [Gavlighi 2013]
- CBH I; Trichoderma reesei [Gao 2010, Medve 1997, Medve 1998]
- CBH Ib; Chrysosporium lucknowense [Gusakov 2007]
- CBH II; Trichoderma reesei, Phanerodontia chrysosporium, Humicola insolens, Aspergillus ficuum [Gao 2010, Heinzelman 2009a, Barr 1996, Fang 2013, Fang 2015, Medve 1997, Hayashida 1988, Kleman-Leyer 1996]
- CBH IIb; Chrysosporium lucknowense [Gusakov 2007]
- CBH1; Penicillium chrysogenum, Trichoderma sp., Trichocladium griseum, Trichoderma virens, Trichoderma reesei [Hou 2007, Zhang 2006, Takashima 2007, Wahab 2019, Tegl 2016]
- CBH2; Trichoderma sp., Trichoderma reesei, Thermochaetoides thermophila [Zhang 2006, Fang 2015, Heinzelman 2009b, Hong 2014, Mertz 2007]
- Cbh6B; Thermothielavioides terrestris [Woon 2016a]
- Cbh9A (previously called as CbhA); Acetivibrio thermocellus [Han 2018a]
- CbhA; Acetivibrio thermocellus [Kataeva 2005, Kataeva 2004, Brunecky 2012]
- CBHI; Trichoderma viride, Aspergillus niger, Talaromyces pinophilus, Thermoascus aurantiacus [Tatsumi 2006, Du 2018, Nakabayashi 2019, Xin 2015]
- CBHI (Cel7A); Trichoderma reesei [Rosgaard 2007]
- CBHII; Trichoderma reesei, Thermochaetoides thermophila, Rasamsonia emersonii [Hui 2002, Gundllapalli 2007, Thompson 2012, Boonvitthya 2013, Tuohy 2002]
- CBHII (Cel6A); Trichoderma reesei [Rosgaard 2007]
- Cbhl.2; Phanerodontia chrysosporium [Howard 2005a, Howard 2005b]
- CBM3-GH5 (recombinant enzyme domain construct); Caldicellulosiruptor saccharolyticus [Park 2011]
- CbsA; Xanthomonas oryzae pv. oryzae [Tayi 2018]
- Cel5A; Trichoderma reesei [Kipper 2005]
- Cel6; Thermochaetoides thermophila [Han 2018b]
- Cel6A; Humicola insolens, Trichoderma reesei, Saccharophagus degradans, Thermobifida fusca, Pyricularia oryzae, Thermochaetoides thermophila [Varrot 2002, Wohlfahrt 2003, Kipper 2005, Taylor 2006, Yu 2007, Takahashi 2010, Thompson 2012, Wu 2013a, Wu 2013b, Heinzelman 2009b, Guo 2013, Mertz 2007, Christensen 2018]
- Cel6B; Trichoderma sp., Chrysosporium lucknowense, Thermobifida fusca [Zhang 2006, Gusakov 2007, Yu 2007, Vuong 2009a, Vuong 2009b, Sandgren 2013]
- Cel6C; Coprinopsis cinerea [Kurakata 2009]
- Cel7A; Trichoderma sp., Chrysosporium lucknowense, Trichoderma reesei, Thermoascus aurantiacus [Zhang 2006, Gusakov 2007, Ghattyvenkatakrishna 2013, Hall 2011, Xin 2015, Momeni 2015]
- Cel7A (formerly CBH I); Trichoderma reesei [Kipper 2005]
- Cel7D; Phanerodontia chrysosporium [Munoz 2001]
- CelA; Neocallimastix patriciarum [Wang 2013]
- CelAB (displays cellobiohydrolase and beta-1,4(3) endoglucanase catalytic activities); Teredinibacter turnerae [Ekborg 2007]
- CelB; Caldicellulosiruptor saccharolyticus [Park 2011, Xu 2015, Tran 2013]
- CelC7; Orpinomyces sp. [Chen 2014]
- CelK; Acetivibrio thermocellus [Lan Thanh Bien 2014]
- cellobiohydrolase; Phanerodontia chrysosporium, Trichoderma reesei, Irpex lacteus, Acetivibrio thermocellus, Saccharophagus degradans, Teredinibacter turnerae, Chrysosporium lucknowense, Fomitopsis betulina, Thermobifida fusca, Talaromyces purpureogenus, Pyricularia oryzae, Fomitopsis pinicola, Thermochaetoides thermophila, Humicola insolens, Neocallimastix patriciarum, Streptomyces coelicolor, Thermotoga petrophila, Trichoderma longibrachiatum [Howard 2005a, Howard 2005b, Kipper 2005, Toda 2005, Kataeva 2004, Taylor 2006, Ekborg 2007, Gusakov 2007, Rosgaard 2007, Gundllapalli 2007, Valaskova 2006, Vuong 2009a, Lee 2011, Takahashi 2010, Shin 2010, Thompson 2012, Wu 2013a, Ghattyvenkatakrishna 2013, Fang 2013, Wu 2013b, Sandgren 2013, Wang 2013, Lee 2018, Han 2018b, Haq 2018]
- cellobiohydrolase; further papers [Tegl 2016, Momeni 2015]
- cellobiohydrolase 1; Penicillium chrysogenum [Hou 2007]
- cellobiohydrolase 9A; Acetivibrio thermocellus [Jindou 2007]
- cellobiohydrolase A; Acetivibrio thermocellus [Kataeva 2005, Brunecky 2012, Han 2018a]
- cellobiohydrolase class II; Phanerodontia chrysosporium, Trichoderma reesei, Humicola insolens [Heinzelman 2009a]

References:
[Gilkes 1984] Gilkes, N.R.; Langsford, M.L.; Kilburn, D.G.; Miller, R.C.; Warren, R.A.J. Mode of action and substrate specificities of cellulases from cloned bacterial genes (1984), J. Biol. Chem., 259, 10455-10459.
[Linder 1996] Linder, M.; Teeri, T.T. The cellulose-binding domain of the major cellobiohydrolase of Trichoderma reesei exhibits true reversibility and a high exchange rate on crystalline cellulose (1996), Proc. Natl. Acad. Sci. USA, 93, 12251-12255.
[Bronnenmeier 1991] Bronnenmeier, K.; Rucknagel, K.P.; Staudenbauer, W.L. Purification and properties of a novel type of exo-1,4-beta-glucanase (avicelase II) from the cellulolytic thermophile Clostridium stercorarium (1991), Eur. J. Biochem., 200, 379-385.
[Varrot 2002] Varrot, A.; Frandsen, T.P.; Driguez, H.; Davies, G.J. Structure of the Humicola insolens cellobiohydrolase Cel6A D416A mutant in complex with a non-hydrolysable substrate analogue, methyl cellobiosyl-4-thio-beta-cellobioside, at 1.9.ANG (2002), Acta Crystallogr. Sect. D, D58, 2201-2204.
[Boisset 2000] Boisset, C.; Fraschini, C.; Schulein, M.; Henrissat, B.; Chanzy, H. Imaging the enzymatic digestion of bacterial cellulose ribbons reveals the endo character of the cellobiohydrolase Cel6A from Humicola insolens and its mode of synergy with cellobiohydrolase Cel7A (2000), Appl. Environ. Microbiol., 66, 1444-1452.
[Wohlfahrt 2003] Wohlfahrt, G.; Pellikka, T.; Boer, H.; Teeri, T.T.; Koivula, A. Probing pH-dependent functional elements in proteins: modification of carboxylic acid pairs in Trichoderma reesei cellobiohydrolase Cel6A (2003), Biochemistry, 42, 10095-10103.
[Hui 2002] Hui, J.P.; White, T.C.; Thibault, P. Identification of glycan structure and glycosylation sites in cellobiohydrolase II and endoglucanases I and II from Trichoderma reesei (2002), Glycobiology, 12, 837-849.
[Munoz 2001] Munoz, I.G.; Ubhayasekera, W.; Henriksson, H.; Szabo, I.; Pettersson, G.; Johansson, G.; Mowbray, S.L.; Stahlberg, J. Family 7 cellobiohydrolases from Phanerochaete chrysosporium: crystal structure of the catalytic module of Cel7D (CBH58) at 1.32 A resolution and homology models of the isozymes (2001), J. Mol. Biol., 314, 1097-1111.
[Varrot 2003] Varrot, A.; Frandsen, T.P.; von Ossowski, I.; Boyer, V.; Cottaz, S.; Driguez, H.; Schulein, M.; Davies, G.J. Structural basis for ligand binding and processivity in cellobiohydrolase Cel6A from Humicola insolens (2003), Structure, 11, 855-864.
[Howard 2005a] Howard, R.L. Cloning and expression of Phanerochaete chrysosporium cellobiohydrolase (cbhl.2) (2005), Afr. J. Biotechnol., 4, 1180-1184.
[Howard 2005b] Howard, R.L. Refolding and characterization of a heterologous expressed Phanerochaete chrysosporium cellobiohydrolase (CBHl.2) (2005), Afr. J. Biotechnol., 4, 1185-1188.
[Duncan 2005] Duncan, G.; Tarling, C.A.; Bingle, W.H.; Nomellini, J.F.; Yamage, M.; Dorocicz, I.R.; Withers, S.G.; Smit, J. Evaluation of a new system for developing particulate enzymes based on the surface (S)-layer protein (RsaA) of Caulobacter crescentus: fusion with the beta-1,4-glycanase (Cex) from the cellulolytic bacterium Cellulomonas fimi yields a robust, catalytically active product (2005), Appl. Biochem. Biotechnol., 127, 95-110.
[Kipper 2005] Kipper, K.; Vaeljamaee, P.; Johansson, G. Processive action of cellobiohydrolase Cel7A from Trichoderma reesei is revealed as burst kinetics on fluorescent polymeric model substrates (2005), Biochem. J., 385, 527-535.
[Kataeva 2005] Kataeva, I.A.; Brewer, J.M.; Uversky, V.N.; Ljungdahl, L.G. Domain coupling in a multimodular cellobiohydrolase CbhA from Clostridium thermocellum (2005), FEBS Lett., 579, 4367-4373.
[Toda 2005] Toda, H.; Takada, S.; Amano, Y.; Kanda, T.; Okazaki, M.; Shimosaka, M. Expression of a cellobiohydrolase cDNA from the white rot fungus Irpex lacteus in Aspergillus oryzae (2005), J. Appl. Glycosci., 52, 23-26.
[Kataeva 2004] Kataeva, I.A.; Uversky, V.N.; Brewer, J.M.; Schubot, F.; Rose, J.P.; Wang, B.C.; Ljungdahl, L.G. Interactions between immunoglobulin-like and catalytic modules in Clostridium thermocellum cellulosomal cellobiohydrolase CbhA (2004), Protein Eng. Des. Sel., 17, 759-769.
[Taylor 2006] Taylor, L.E.; Henrissat, B.; Coutinho, P.M.; Ekborg, N.A.; Hutcheson, S.W.; Weiner, R.M. Complete cellulase system in the marine bacterium Saccharophagus degradans strain 2-40T (2006), J. Bacteriol., 188, 3849-3861.
[Hou 2007] Hou, Y.; Wang, T.; Long, H.; Zhu, H. Cloning, sequencing and expression analysis of the first cellulase gene encoding cellobiohydrolase 1 from a cold-adaptive Penicillium chrysogenum FS010 (2007), Acta Biochim. Biophys. Sin., 39, 101-107.
[Jindou 2007] Jindou, S.; Petkun, S.; Shimon, L.; Bayer, E.A.; Lamed, R.; Frolow, F. Crystallization and preliminary diffraction studies of CBM3b of cellobiohydrolase 9A from Clostridium thermocellum (2007), Acta Crystallogr. Sect. F, F63, 1044-1047.
[Tatsumi 2006] Tatsumi, H.; Katano, H.; Ikeda, T. Kinetic analysis of enzymatic hydrolysis of crystalline cellulose by cellobiohydrolase using an amperometric biosensor (2006), Anal. Biochem., 357, 257-261.
[Ekborg 2007] Ekborg, N.A.; Morrill, W.; Burgoyne, A.M.; Li, L.; Distel, D.L. CelAB, a multifunctional cellulase encoded by Teredinibacter turnerae T7902T, a culturable symbiont isolated from the wood-boring marine bivalve Lyrodus pedicellatus (2007), Appl. Environ. Microbiol., 73, 7785-7788.
[Zhang 2006] Zhang, Y.H.; Lynd, L.R. A functionally based model for hydrolysis of cellulose by fungal cellulase (2006), Biotechnol. Bioeng., 94, 888-898.
[Gusakov 2007] Gusakov, A.V.; Salanovich, T.N.; Antonov, A.I.; Ustinov, B.B.; Okunev, O.N.; Burlingame, R.; Emalfarb, M.; Baez, M.; Sinitsyn, A.P. Design of highly efficient cellulase mixtures for enzymatic hydrolysis of cellulose (2007), Biotechnol. Bioeng., 97, 1028-1038.
[Rosgaard 2007] Rosgaard, L.; Pedersen, S.; Langston, J.; Akerhielm, D.; Cherry, J.R.; Meyer, A.S. Evaluation of minimal Trichoderma reesei cellulase mixtures on differently pretreated Barley straw substrates (2007), Biotechnol. Prog., 23, 1270-1276.
[Takashima 2007] Takashima, S.; Ohno, M.; Hidaka, M.; Nakamura, A.; Masaki, H.; Uozumi, T. Correlation between cellulose binding and activity of cellulose-binding domain mutants of Humicola grisea cellobiohydrolase 1 (2007), FEBS Lett., 581, 5891-5896.
[Yu 2007] Yu, L.; Gray, B.N.; Rutzke, C.J.; Walker, L.P.; Wilson, D.B.; Hanson, M.R. Expression of thermostable microbial cellulases in the chloroplasts of nicotine-free tobacco (2007), J. Biotechnol., 131, 362-369.
[Gundllapalli 2007] Gundllapalli, S.B.; Pretorius, I.S.; Cordero Otero, R.R. Effect of the cellulose-binding domain on the catalytic activity of a beta-glucosidase from Saccharomycopsis fibuligera (2007), J. Ind. Microbiol. Biotechnol., 34, 413-421.
[Valaskova 2006] Valaskova, V.; Baldrian, P. Degradation of cellulose and hemicelluloses by the brown rot fungus Piptoporus betulinus - production of extracellular enzymes and characterization of the major cellulases (2006), Microbiology, 152, 3613-3622.
[Kurakata 2009] Kurakata, Y.; Tonozuka, T.; Liu, Y.; Kaneko, S.; Nishikawa, A.; Fukuda, K.; Yoshida, M. Heterologous expression, crystallization and preliminary X-ray characterization of CcCel6C, a glycoside hydrolase family 6 enzyme from the basidiomycete Coprinopsis cinerea (2009), Acta Crystallogr. Sect. F, 65, 140-143.
[Edwards 2008] Edwards, I.P.; Upchurch, R.A.; Zak, D.R. Isolation of fungal cellobiohydrolase I genes from sporocarps and forest soils by PCR (2008), Appl. Environ. Microbiol., 74, 3481-3489.
[Toda 2008] Toda, H.; Nagahata, N.; Amano, Y.; Nozaki, K.; Kanda, T.; Okazaki, M.; Shimosaka, M. Gene cloning of cellobiohydrolase II from the white rot fungus Irpex lacteus MC-2 and its expression in Pichia pastoris (2008), Biosci. Biotechnol. Biochem., 72, 3142-3147.
[Vuong 2009a] Vuong, T.V.; Wilson, D.B. Processivity, synergism, and substrate specificity of Thermobifida fusca Cel6B (2009), Appl. Environ. Microbiol., 75, 6655-6661.
[Gao 2010] Gao, D.; Chundawat, S.P.; Krishnan, C.; Balan, V.; Dale, B.E. Mixture optimization of six core glycosyl hydrolases for maximizing saccharification of ammonia fiber expansion (AFEX) pretreated corn stover (2010), Biores. Technol., 101, 2770-2781.
[Vuong 2009b] Vuong, T.V.; Wilson, D.B. The absence of an identifiable single catalytic base residue in Thermobifida fusca exocellulase Cel6B (2009), FEBS J., 276, 3837-3845.
[Heinzelman 2009a] Heinzelman, P.; Snow, C.D.; Smith, M.A.; Yu, X.; Kannan, A.; Boulware, K.; Villalobos, A.; Govindarajan, S.; Minshull, J.; Arnold, F.H. SCHEMA recombination of a fungal cellulase uncovers a single mutation that contributes markedly to stability (2009), J. Biol. Chem., 284, 26229-26233.
[Lee 2011] Lee, K.M.; Joo, A.R.; Jeya, M.; Lee, K.M.; Moon, H.J.; Lee, J.K. Production and characterization of cellobiohydrolase from a novel strain of Penicillium purpurogenum KJS506 (2011), Appl. Biochem. Biotechnol., 163, 25-39.
[Takahashi 2010] Takahashi, M.; Takahashi, H.; Nakano, Y.; Konishi, T.; Terauchi, R.; Takeda, T. Characterization of a cellobiohydrolase (MoCel6A) produced by Magnaporthe oryzae (2010), Appl. Environ. Microbiol., 76, 6583-6590.
[Barr 1996] Barr, B.K.; Hsieh, Y.L.; Ganem, B.; Wilson, D.B Identification of two functionally different classes of exocellulases (1996), Biochemistry, 35, 586-592.
[Park 2011] Park, J.I.; Kent, M.S.; Datta, S.; Holmes, B.M.; Huang, Z.; Simmons, B.A.; Sale, K.L.; Sapra, R. Enzymatic hydrolysis of cellulose by the cellobiohydrolase domain of CelB from the hyperthermophilic bacterium Caldicellulosiruptor saccharolyticus (2011), Biores. Technol., 102, 5988-5994.
[Shin 2010] Shin, K.; Kim, Y.H.; Jeya, M.; Lee, J.K.; Kim, Y.S. Purification and characterization of a thermostable cellobiohydrolase from Fomitopsis pinicola (2010), J. Microbiol. Biotechnol., 20, 1681-1688.
[Brunecky 2012] Brunecky, R.; Alahuhta, M.; Bomble, Y.J.; Xu, Q.; Baker, J.O.; Ding, S.Y.; Himmel, M.E.; Lunin, V.V. Structure and function of the Clostridium thermocellum cellobiohydrolase A X1-module repeat: enhancement through stabilization of the CbhA complex (2012), Acta Crystallogr. Sect. D, 68, 292-299.
[Thompson 2012] Thompson, A.J.; Heu, T.; Shaghasi, T.; Benyamino, R.; Jones, A.; Friis, E.P.; Wilson, K.S.; Davies, G.J. Structure of the catalytic core module of the Chaetomium thermophilum family GH6 cellobiohydrolase Cel6A (2012), Acta Crystallogr. Sect. D, 68, 875-882.
[Wu 2013a] Wu, I.; Heel, T.; Arnold, F.H. Role of cysteine residues in thermal inactivation of fungal Cel6A cellobiohydrolases (2013), Biochim. Biophys. Acta, 1834, 1539-1544.
[Ghattyvenkatakrishna 2013] Ghattyvenkatakrishna, P.K.; Alekozai, E.M.; Beckham, G.T.; Schulz, R.; Crowley, M.F.; Uberbacher, E.C.; Cheng, X. Initial recognition of a cellodextrin chain in the cellulose-binding tunnel may affect cellobiohydrolase directional specificity (2013), Biophys. J., 104, 904-912.
[Fang 2013] Fang, H.; Xia, L. High activity cellulase production by recombinant Trichoderma reesei ZU-02 with the enhanced cellobiohydrolase production (2013), Biores. Technol., 144, 693-697.
[Wu 2013b] Wu, I.; Arnold, F.H. Engineered thermostable fungal Cel6A and Cel7A cellobiohydrolases hydrolyze cellulose efficiently at elevated temperatures (2013), Biotechnol. Bioeng., 110, 1874-1883.
[Sandgren 2013] Sandgren, M.; Wu, M.; Karkehabadi, S.; Mitchinson, C.; Kelemen, B.R.; Larenas, E.A.; Stahlberg, J.; Hansson, H. The structure of a bacterial cellobiohydrolase: the catalytic core of the Thermobifida fusca family GH6 cellobiohydrolase Cel6B (2013), J. Mol. Biol., 425, 622-635.
[Boonvitthya 2013] Boonvitthya, N.; Bozonnet, S.; Burapatana, V.; ODonohue, M.J.; Chulalaksananukul, W. Comparison of the heterologous expression of Trichoderma reesei endoglucanase II and cellobiohydrolase II in the yeasts Pichia pastoris and Yarrowia lipolytica (2013), Mol. Biotechnol., 54, 158-169.
[Wang 2013] Wang, H.C.; Chen, Y.C.; Huang, C.T.; Hseu, R.S. Cloning and characterization of a thermostable and pH-stable cellobiohydrolase from Neocallimastix patriciarum J11 (2013), Protein Expr. Purif., 90, 153-159.
[Malinowska 2015] Malinowska, K.H.; Rind, T.; Verdorfer, T.; Gaub, H.E.; Nash, M.A. Quantifying synergy, thermostability, and targeting of cellulolytic enzymes and cellulosomes with polymerization-based amplification (2015), Anal. Chem., 87, 7133-7140.
[Fang 2015] Fang, H.; Xia, L. Heterologous expression and production of Trichoderma reesei cellobiohydrolase II in Pichia pastoris and the application in the enzymatic hydrolysis of corn stover and rice straw (2015), Biomass Bioenergy, 78, 99-109.
[Xu 2015] Xu, H.; Han, D.; Xu, Z. Expression of heterologous cellulases in Thermotoga sp. strain RQ2 (2015), Biomed Res. Int., 2015, 304523.
[Chen 2014] Chen, Y.C.; Chen, W.T.; Liu, J.C.; Tsai, L.C.; Cheng, H.L. A highly active beta-glucanase from a new strain of rumen fungus Orpinomyces sp. Y102 exhibits cellobiohydrolase and cellotriohydrolase activities (2014), Biores. Technol., 170, 513-521.
[Woon 2016a] Woon, J.; Mackeen, M.M.; Sudin, A.; Mahadi, N.; Illias, R.; Murad, A.; Bakar, F. Production of an oligosaccharide-specific cellobiohydrolase from the thermophilic fungus Thielavia terrestris (2016), Biotechnol. Lett., 38, 825-832.
[Lan Thanh Bien 2014] Lan Thanh Bien, T.; Tsuji, S.; Tanaka, K.; Takenaka, S.; Yoshida, K. Secretion of heterologous thermostable cellulases in Bacillus subtilis (2014), J. Gen. Appl. Microbiol., 60, 175-182.
[Heinzelman 2009b] Heinzelman, P.; Snow, C.D.; Wu, I.; Nguyen, C.; Villalobos, A.; Govindarajan, S.; Minshull, J.; Arnold, F.H. A family of thermostable fungal cellulases created by structure-guided recombination (2009), Proc. Natl. Acad. Sci. USA, 106, 5610-5615.
[Hong 2014] Hong, J.; Yang, H.; Zhang, K.; Liu, C.; Zou, S.; Zhang, M. Development of a cellulolytic Saccharomyces cerevisiae strain with enhanced cellobiohydrolase activity (2014), World J. Microbiol. Biotechnol., 30, 2985-2993.
[de Cassia Pereira 2015] de Cassia Pereira, J.; Paganini Marques, N.; Rodrigues, A.; Brito de Oliveira, T.; Boscolo, M.; da Silva, R.; Gomes, E.; Bocchini Martins, D.A. Thermophilic fungi as new sources for production of cellulases and xylanases with potential use in sugarcane bagasse saccharification (2015), J. Appl. Microbiol., 118, 928-939 .
[Lee 2018] Lee, C.R.; Chi, W.J.; Lim, J.H.; Dhakshnamoorthy, V.; Hong, S.K. Expression and characterization of the processive exo-beta-1,4-cellobiohydrolase SCO6546 from Streptomyces coelicolor A(3) (2018), J. Basic Microbiol., 58, 310-321 .
[Medve 1997] Medve, J. Isotherms for adsorption of cellobiohydrolase 1 and II from trichoderma reesei on microcrystalline cellulose (1997), Appl. Biochem. Biotechnol., 66, 39-56 .
[Hayashida 1988] Hayashida, S.; Mo, K.; Hosoda, A. Production and characteristics of avicel-digesting and non-avicel-digesting cellobiohydrolases from Aspergillus ficum (1988), Appl. Environ. Microbiol., 54, 1523-1529 .
[Kleman-Leyer 1996] Kleman-Leyer, K.; Siika-Aho, M.; Teeri, T.; Kent Kirk, T. The cellulases endoglucanase I and cellobiohydrolase II of Trichoderma reesei act synergistically to solubilize native cotton cellulose but not to decrease its molecular size (1996), Appl. Environ. Microbiol., 62, 2883-2887 .
[Tuohy 2002] Tuohy, M.G.; Walsh, D.J.; Murray, P.G.; Claeyssens, M.; Cuffe, M.M.; Savage, A.V.; Coughlan, M.P. Kinetic parameters and mode of action of the cellobiohydrolases produced by Talaromyces emersonii (2002), Biochim. Biophys. Acta, 1596, 366-380 .
[Guo 2013] Guo, J.; Catchmark, J.M. Binding specificity and thermodynamics of cellulose-binding modules from Trichoderma reesei Cel7A and Cel6A (2013), Biomacromolecules, 14, 1268-1277 .
[Mertz 2007] Mertz, B.; Hill, A.D.; Mulakala, C.; Reilly, P.J. Automated docking to explore subsite binding by glycoside hydrolase family 6 cellobiohydrolases and endoglucanases (2007), Biopolymers, 87, 249-260 .
[Medve 1998] Medve, J.; Karlsson, J.; Lee, D.; Tjerneld, F. Hydrolysis of microcrystalline cellulose by cellobiohydrolase I and endoglucanase II from Trichoderma reesei Adsorption, sugar production pattern, and synergism of the enzymes (1998), Biotechnol. Bioeng., 59, 621-634 .
[Gavlighi 2013] Gavlighi, H.A.; Meyer, A.S.; Mikkelsen, J.D. Enhanced enzymatic cellulose degradation by cellobiohydrolases via product removal (2013), Biotechnol. Lett., 35, 205-212 .
[Hall 2011] Hall, M.; Rubin, J.; Behrens, S.; Bommarius, A. The cellulose-binding domain of cellobiohydrolase Cel7A from Trichoderma reesei is also a thermostabilizing domain (2011), J. Biotechnol., 155, 370-376 .
[Tran 2013] Tran, C.; Nosworthy, N.; Kondyurin, A.; McKenzie, D.; Bilek, M. CelB and beta-glucosidase immobilization for carboxymethyl cellulose hydrolysis (2013), RSC Adv., 3, 23604-23611 .
[Han 2018a] Han, F.; Liu, Y.; E, J.; Guan, S.; Han, W.; Shan, Y.; Wang, S.; Zhang, H. Effects of Tyr555 and Trp678 on the processivity of cellobiohydrolase A from Ruminiclostridium thermocellum A simulation study (2018), Biopolymers, 109, e23238 .
[Du 2018] Du, J.; Zhang, X.; Li, X.; Zhao, J.; Liu, G.; Gao, B.; Qu, Y. The cellulose binding region in Trichoderma reesei cellobiohydrolase I has a higher capacity in improving crystalline cellulose degradation than that of Penicillium oxalicum (2018), Biores. Technol., 266, 19-25 .
[Christensen 2018] Christensen, S.J.; Kari, J.; Badino, S.F.; Borch, K.; Westh, P. Rate-limiting step and substrate accessibility of cellobiohydrolase Cel6A from Trichoderma reesei (2018), FEBS J., 285, 4482-4493 .
[Han 2018b] Han, C.; Li, W.; Hua, C.; Sun, F.; Bi, P.; Wang, Q. Enhancement of catalytic activity and thermostability of a thermostable cellobiohydrolase from Chaetomium thermophilum by site-directed mutagenesis (2018), Int. J. Biol. Macromol., 116, 691-697 .
[Tayi 2018] Tayi, L.; Kumar, S.; Nathawat, R.; Haque, A.S.; Maku, R.V.; Patel, H.K.; Sankaranarayanan, R.; Sonti, R.V. A mutation in an exoglucanase of Xanthomonas oryzae pv. oryzae, which confers an endo mode of activity, affects bacterial virulence, but not the induction of immune responses, in rice (2018), Mol. Plant Pathol., 19, 1364-1376 .
[Nakabayashi 2019] Nakabayashi, M.; Kamachi, S.; Malle, D.; Yanamoto, T.; Kishishita, S.; Fujii, T.; Inoue, H.; Ishikawa, K. Construction of thermostable cellobiohydrolase I from the fungus Talaromyces cellulolyticus by protein engineering (2019), Protein Eng. Des. Sel., 32, 33-40 .
[Wahab 2019] Wahab, A.F.F.A.; Abdul Karim, N.A.; Ling, J.G.; Hasan, N.S.; Yong, H.Y.; Bharudin, I.; Kamaruddin, S.; Abu Bakar, F.D.; Murad, A.M.A. Functional characterisation of cellobiohydrolase I (Cbh1) from Trichoderma virens UKM1 expressed in Aspergillus niger (2019), Protein Expr. Purif., 154, 52-61 .
[Haq 2018] Haq, I.U.; Tahir, S.F.; Aftab, M.N.; Akram, F.; Asad-Ur-Rehman, F.; Nawaz, A.; Mukhtar, H. Purification and characterization of a thermostable cellobiohydrolase from Thermotoga petrophila (2018), Protein Pept. Lett., 25, 1003-1014 .
[Tegl 2016] Tegl, G.; Oehlknecht, C.; Vielnascher, R.; Rollett, A.; Hofinger-Horvath, A.; Kosma, P.; Guebitz, G. Cellobiohydrolases produce different oligosaccharides from chitosan (2016), Biomacromolecules, 17, 2284-2292 .
[Woon 2016b] Woon, J.; Mackeen, M.; Sudin, A.; Mahadi, N.; Illias, R.; Murad, A.; Bakar, F. Production of an oligosaccharide-specific cellobiohydrolase from the thermophilic fungus Thielavia terrestris (2016), Biotechnol. Lett., 38, 825-832 .
[Xin 2015] Xin, D.; Ge, X.; Sun, Z.; Viikari, L.; Zhang, J. Competitive inhibition of cellobiohydrolase I by manno-oligosaccharides (2015), Enzyme Microb. Technol., 68, 62-68 .
[Momeni 2015] Momeni, M.; Ubhayasekera, W.; Sandgren, M.; Stahlberg, J.; Hansson, H. Structural insights into the inhibition of cellobiohydrolase Cel7A by xylo-oligosaccharides (2015), FEBS J., 282, 2167-2177 .